MAPk14 (mitogen-activated protein kinase 14)
Homo sapiens, iPTMnet

Substrates (phosphorylation sites) (1):
- NLRP1 (NLR family pyrin domain containing 1): S168 (UniProt); PMID 35857590
